Organism: Pseudomonas aeruginosa (strain UCBPP-PA14)

Sub-pathway: S-adenosylmethioninamine from S-adenosyl-L-methionine
Step 1 of 1: S-adenosylmethionine decarboxylase proenzyme, gene speD (PA14_08390), UniProt Q02TB2, EC 4.1.1.50
  S-adenosyl-L-methionine + H(+) = S-adenosyl 3-(methylsulfanyl)propylamine + CO2 [RHEA:15981]
  Cofactors: pyruvate
  Function: Catalyzes the decarboxylation of S-adenosylmethionine to S-adenosylmethioninamine (dcAdoMet), the propylamine donor required for the synthesis of the polyamines spermine and spermidine from the diamine putrescine.
  Evidence for the pathway: by sequence model
Step 1 of 1: S-adenosylmethionine decarboxylase proenzyme, gene speH (PA14_63110), UniProt Q02FP9, EC 4.1.1.50
  S-adenosyl-L-methionine + H(+) = S-adenosyl 3-(methylsulfanyl)propylamine + CO2 [RHEA:15981]
  Cofactors: pyruvate
  Evidence for the pathway: by sequence model

Pathway: S-adenosylmethioninamine biosynthesis (amine and polyamine biosynthesis) in Pseudomonas aeruginosa (strain UCBPP-PA14).
